H2BC15 (histone cluster 1, H2bn)
Signalling relations curated in SPIKE. Organism: Homo sapiens.

Member of: H2B (family)
Interacts with: NASP (Y2H) [PMID 17145710]; GRB2 (Y2H) [PMID 17145710]; BCCIP (IP) [PMID 16189514]; CBX1 (Y2H) [PMID 17145710]; CHAF1A (Y2H) [PMID 17145710]; KDM4A (Y2H) [PMID 17145710]; ATXN7 (Y2H) [PMID 17145710]; SUV39H1 (Y2H) [PMID 17145710]; ASF1B (Y2H) [PMID 17145710]; CHAF1B (Y2H) [PMID 17145710]; EGFR (Y2H) [PMID 17145710]; DEK (Y2H) [PMID 17145710]